MNXR126175: R02708

Reaction: H(+) (MNXM1) + 4-hydroxyphenylacetonitrile (MNXM3751) + O2 (MNXM735438) + NADPH (MNXM738702) = NADP(+) (MNXM5) + 4-hydroxymandelonitrile (MNXM97038) + H2O (WATER)
Mass and charge balanced.
Compounds:
- H(+) (MNXM1; mnx:PROTON), H, charge 1, SMILES [H+]
- 4-hydroxyphenylacetonitrile (MNXM3751; chebi:16667), C8H7NO, charge 0, SMILES N#CCC1=CC=C(O)C=C1
- O2 (MNXM735438; chebi:15379), O2, charge 0, SMILES O=O
- NADPH (MNXM738702; chebi:57783), C21H26N7O17P3, charge -4, SMILES NC(=O)C1=CN([C@@H]2O[C@H](COP(=O)([O-])OP(=O)([O-])OC[C@H]3O[C@@H](N4C=NC5=C4N=CN=C5N)[C@H](OP(=O)([O-])[O-])[C@@H]3O)[C@@H](O)[C@H]2O)C=CC1
- NADP(+) (MNXM5; chebi:58349), C21H25N7O17P3, charge -3, SMILES NC(=O)C1=CC=C[N+]([C@@H]2O[C@H](COP(=O)([O-])OP(=O)([O-])OC[C@H]3O[C@@H](N4C=NC5=C4N=CN=C5N)[C@H](OP(=O)([O-])[O-])[C@@H]3O)[C@@H](O)[C@H]2O)=C1
- 4-hydroxymandelonitrile (MNXM97038; chebi:18115), C8H7NO2, charge 0, SMILES N#CC(O)C1=CC=C(O)C=C1
- H2O (WATER; mnx:WATER), H2O, charge 0, SMILES [H]O[H]
EC numbers: 1.14.13.42 (Deleted entry)

The same reaction in each source database:
- ModelSEED rxn01954 (R02708; (2-hydroxylating); 4-hydroxyphenylacetonitrile hydroxylase; 4-hydroxyphenylacetonitrile monooxygenase; 4-hydroxyphenylacetonitrile,NADPH:oxygen oxidoreductase; 4-hydroxyphenylacetonitrile,NADPH:oxygen oxidoreductase (2-hydroxylating); hydroxyphenylacetonitrile 2-monooxygenase): NADPH + O2 + H+ + 4-Hydroxybenzyl cyanide = H2O + NADP + 4-Hydroxymandelonitrile
